Transcription factor: PIR (pirin)
Species: Homo sapiens
Database: TRRUST v2
Content: regulatory links found by sentence-based text mining and checked by hand

Targets, direction not stated (1):
- NFKB1 (nuclear factor kappa B subunit 1): PMID 14573596
